Ortholog: heme oxygenase (mycobilin-producing)
KEGG ortholog K21481
Symbol: mhuD
EC: 1.14.99.57

Functional classification:
- KEGG Orthology (KO) > Not Included in Pathway or Brite > Unclassified: metabolism > Enzymes with EC numbers
- Enzymes > 1. Oxidoreductases > 1.14  Acting on paired donors, with incorporation or reduction of molecular oxygen > 1.14.99  Miscellaneous > 1.14.99.57  heme oxygenase (mycobilin-producing)

Genes in model organisms:
- Mycobacterium tuberculosis H37Rv: TB11.2

Cross-references:
- COG: COG2329

References:
- Chim N et al. Unusual diheme conformation of the heme-degrading protein from Mycobacterium tuberculosis. J Mol Biol 395:595-608 (2010) PMID:19917297
- Nambu S et al. A new way to degrade heme: the Mycobacterium tuberculosis enzyme MhuD catalyzes heme degradation without generating CO. J Biol Chem 288:10101-9 (2013) PMID:23420845
